# Avr2 protein
KEGG ortholog K13467
Symbol: AVR2

Pathways:
- Plant-pathogen interaction (map04626)
